3-deoxy-D-manno-octulosonate biosynthesis in Helicobacter pylori (strain P12)

Class: Carbohydrate biosynthesis

Sub-pathway: 3-deoxy-D-manno-octulosonate from D-ribulose 5-phosphate
Step 2 of 3: 2-dehydro-3-deoxyphosphooctonate aldolase, gene kdsA (HPP12_0003), UniProt B6JPA2, EC 2.5.1.55
  D-arabinose 5-phosphate + phosphoenolpyruvate + H2O = 3-deoxy-alpha-D-manno-2-octulosonate-8-phosphate + phosphate [RHEA:14053]
  Location: Cytoplasm
  Evidence for the pathway: by sequence model
